One subsystem of iECABU_c1320, a genome-scale metabolic model of Escherichia coli ABU 83972: 228 reactions and 180 genes (part 2 of 2).

reaction | equation | compartment | EC | gene rule | PMID
Sirohydrochlorin cobaltochelatase | Co2+ + Dihydrosirohydrochlorin => Cobalt-precorrin-2 + 2 H+ | cytosol | 4.99.1.3 | cysG [ECABU_c37920] | -
Uroporphyrinogen decarboxylase (uroporphyrinogen III) | 4 H+ + Uroporphyrinogen III => 4 CO2 + Coproporphyrinogen III | cytosol | 4.1.1.37 | hemE [ECABU_c45130] | -
Coproporphyrinogen oxidase (O2 required) | Coproporphyrinogen III + 2 H+ + O2 => 2 CO2 + 2 H2O + Protoporphyrinogen IX | cytosol | 1.3.3.3 | hemF [ECABU_c27550] | -
Protoporphyrinogen oxidase (aerobic) | 1.5 O2 + Protoporphyrinogen IX => 3 H2O + Protoporphyrin | cytosol | 1.3.3.4 | hemG [ECABU_c43520] | -
Protoporphyrinogen oxidase (anaerobic) | 3 Fumarate + Protoporphyrinogen IX => Protoporphyrin + 3 Succinate | cytosol | 1.3.3.4 | hemG [ECABU_c43520] | -
Oxygen Independent coproporphyrinogen-III oxidase | 2 S-Adenosyl-L-methionine + Coproporphyrinogen III => 2 CO2 + 2 5'-Deoxyadenosine + 2 L-Methionine + Protoporphyrinogen IX | cytosol | 1.3.98.3, 1.3.99.22 | hemN [ECABU_c43700] | -
O-Phospho-4-hydroxy-L-threonine:2-oxoglutarate aminotransferase | L-Glutamate + 2-Oxo-3-hydroxy-4-phosphobutanoate <=> 2-Oxoglutarate + O-Phospho-4-hydroxy-L-threonine | cytosol | 2.6.1.52 | serC [ECABU_c09450] | -
2-succinyl-5-enolpyruvyl-6-hydroxy-3-cyclohexene-1-carboxylate synthase | 2-Oxoglutarate + H+ + Isochorismate => 2-succinyl-5-enolpyruvyl-6-hydroxy-3-cyclohexene-1-carboxylate + CO2 | cytosol | 2.2.1.9 | menD [ECABU_c26000] | -
2-succinyl-6-hydroxy-2,4-cyclohexadiene 1-carboxylate synthase | 2-succinyl-5-enolpyruvyl-6-hydroxy-3-cyclohexene-1-carboxylate => 2-Succinyl-6-hydroxy-2,4-cyclohexadiene-1-carboxylate + Pyruvate | cytosol | 4.2.99.20 | yfbB [ECABU_c25990] | -
O-succinylbenzoate-CoA synthase | 2-Succinyl-6-hydroxy-2,4-cyclohexadiene-1-carboxylate => H2O + O-Succinylbenzoate | cytosol | 4.2.1.113 | menC [ECABU_c25970] | -
O-succinylbenzoate-CoA ligase | ATP + CoA + O-Succinylbenzoate => AMP + Diphosphate + O-Succinylbenzoyl-CoA | cytosol | 6.2.1.26 | menE [ECABU_c25950] | -
1,4-dihydroxy-2-napthoyl-CoA synthase | H+ + O-Succinylbenzoyl-CoA => 1,4-dihydroxy-2-napthoyl-CoA + H2O | cytosol | - | menB [ECABU_c25980] | -
1,4-dihydroxy-2-napthoyl-CoA thioesterase | 1,4-dihydroxy-2-napthoyl-CoA + H2O => CoA + 1,4-Dihydroxy-2-naphthoate + H+ | cytosol | - | ybgC [ECABU_c07820] | -
Naphthoate synthase | O-Succinylbenzoyl-CoA => CoA + 1,4-Dihydroxy-2-naphthoate | cytosol | 4.1.3.36 | menB [ECABU_c25980] | -
4-Hydroxy-L-threonine synthase | H2O + O-Phospho-4-hydroxy-L-threonine => 4-Hydroxy-L-threonine + Phosphate | cytosol | 4.2.3.1 | thrC [ECABU_c00030] | -
4-Hydroxy-L-threonine kinase | 4-Hydroxy-L-threonine + ATP => ADP + H+ + O-Phospho-4-hydroxy-L-threonine | cytosol | 2.7.1 | thrB [ECABU_c00020] | -
4-amino-2-methyl-5-phosphomethylpyrimidine synthetase | 5-amino-1-(5-phospho-D-ribosyl)imidazole + H2O + NAD+ => 4-Amino-2-methyl-5-phosphomethylpyrimidine + 2 Formate + 3 H+ + NADH | cytosol | - | thiC [ECABU_c45100] | -
Phosphomethylpyrimidine kinase | 4-Amino-2-methyl-5-phosphomethylpyrimidine + ATP => 2-Methyl-4-amino-5-hydroxymethylpyrimidine diphosphate + ADP | cytosol | 2.7.4.7 | thiD [ECABU_c24330] | -
2-Methyl-4-amino-5-hydroxymethylpyrimidine diphosphatase | 2-Methyl-4-amino-5-hydroxymethylpyrimidine diphosphate + H2O => 4-Amino-2-methyl-5-phosphomethylpyrimidine + H+ + Phosphate | cytosol | - | cof [ECABU_c05290] or ymfB [ECABU_c13480] | -
Aspartate 1-decarboxylase | L-Aspartate + H+ => Beta-Alanine + CO2 | cytosol | 4.1.1.15, 4.1.1.11 | panD [ECABU_c01450] | -
Pantothenate synthase | Beta-Alanine + ATP + (R)-Pantoate => AMP + H+ + (R)-Pantothenate + Diphosphate | cytosol | 6.3.2.1 | panC [ECABU_c01480] | -
Pantothenate kinase | ATP + (R)-Pantothenate => D-4'-Phosphopantothenate + ADP + H+ | cytosol | 2.7.1.33 | coaA [ECABU_c44890] | -
Phosphopantothenate-cysteine ligase | D-4'-Phosphopantothenate + CTP + L-Cysteine => N-((R)-4-Phosphopantothenoyl)-L-cysteine + CMP + H+ + Diphosphate | cytosol | 6.3.2.5 | ECABU_c40780 | -
Phosphopantothenoylcysteine decarboxylase | N-((R)-4-Phosphopantothenoyl)-L-cysteine + H+ => CO2 + Pantetheine 4'-phosphate | cytosol | 4.1.1.36 | ECABU_c40780 | -
Pantetheine-phosphate adenylyltransferase | ATP + H+ + Pantetheine 4'-phosphate => Dephospho-CoA + Diphosphate | cytosol | 2.7.7.3 | kdtB [ECABU_c40730] | -
Dephospho-CoA kinase | ATP + Dephospho-CoA => ADP + CoA + H+ | cytosol | 2.7.1.24 | coaE [ECABU_c01090] | -
Triphosphoribosyl-dephospho-CoA synthase | ATP + Dephospho-CoA => 2'-(5''-triphosphoribosyl)-3'-dephospho-CoA + Adenine | cytosol | 2.4.2.52 | citG [ECABU_c06630] | -
L-aspartate oxidase | L-Aspartate + Ubiquinone-8 => H+ + Iminoaspartate + Ubiquinol-8 | cytosol | - | nadB [ECABU_c28760] | -
Quinolinate synthase | Dihydroxyacetone phosphate + Iminoaspartate => 2 H2O + Phosphate + Quinolinate | cytosol | 2.5.1.72 | nadA [ECABU_c07890] | -
Nicotinate-nucleotide diphosphorylase (carboxylating) | 2 H+ + 5-Phospho-alpha-D-ribose 1-diphosphate + Quinolinate => CO2 + Nicotinate D-ribonucleotide + Diphosphate | cytosol | 2.4.2.19 | nadC [ECABU_c01140] | -
Nicotinate-nucleotide dimethylbenzimidazole phosphoribosyltransferase | 5,6-Dimethylbenzimidazole + Nicotinate D-ribonucleotide => N1-(5-Phospho-alpha-D-ribosyl)-5,6-dimethylbenzimidazole + H+ + Nicotinate | cytosol | 2.4.2.21 | cobT [ECABU_c22860] | -
Alpha-ribazole 5-phosphate phosphatase | N1-(5-Phospho-alpha-D-ribosyl)-5,6-dimethylbenzimidazole + H2O => Phosphate + N1-(alpha-D-ribosyl)-5,6-dimethylbenzimidazole | cytosol | 3.1.3.73 | phpB [ECABU_c06920] | -
Adenosylcobalamin 5'-phosphate synthase | Adenosine-GDP-cobinamide + N1-(alpha-D-ribosyl)-5,6-dimethylbenzimidazole => Adenosylcobalamin + GMP + H+ | cytosol | 2.7.8.26 | cobS [ECABU_c22870] | -
Cob(I)alamin adenosyltransferase | ATP + Cob(I)alamin + H+ <=> Adenosylcobalamin + Inorganic triphosphate | cytosol | 2.5.1.17 | btuR [ECABU_c15500] | -
Cobinamide adenyltransferase | ATP + Cobinamide + H+ <=> Adenosyl cobinamide + Inorganic triphosphate | cytosol | 2.5.1.17 | btuR [ECABU_c15500] | -
Adenosyl cobinamide kinase | Adenosyl cobinamide + ATP => Adenosyl cobinamide phosphate + ADP + H+ | cytosol | 2.7.1.156 | cobU [ECABU_c22880] | -
Adenosyl cobinamide phosphate guanyltransferase | Adenosyl cobinamide phosphate + GTP + H+ => Adenosine-GDP-cobinamide + Diphosphate | cytosol | 2.7.7.62 | cobU [ECABU_c22880] | -
Adenosylcobalamin phosphate synthase | N1-(5-Phospho-alpha-D-ribosyl)-5,6-dimethylbenzimidazole + Adenosine-GDP-cobinamide => Adenosylcobalamin-phosphate + GMP + H+ | cytosol | - | cobS [ECABU_c22870] | -
Adenosylcobalamin phosphate phosphatase | Adenosylcobalamin-phosphate [cytosol] + H2O [periplasm] => Adenosylcobalamin [cytosol] + Phosphate [periplasm] | several | - | phpB [ECABU_c06920] | -
Nicotinic acid mononucleotide pyrophosphorylase | ATP + H2O + Nicotinate + 5-Phospho-alpha-D-ribose 1-diphosphate => ADP + Nicotinate D-ribonucleotide + Phosphate + Diphosphate | cytosol | 6.3.4.21 | pncB [ECABU_c09700] | -
L-aspartate oxidase | L-Aspartate + Menaquinone 8 => H+ + Iminoaspartate + Menaquinol 8 | cytosol | - | nadB [ECABU_c28760] | -
L-aspartate oxidase | L-Aspartate + Fumarate => H+ + Iminoaspartate + Succinate | cytosol | 1.5.99 | nadB [ECABU_c28760] | -
L-aspartate oxidase | L-Aspartate + O2 => Hydrogen peroxide + H+ + Iminoaspartate | cytosol | 1.4.3.16 | nadB [ECABU_c28760] | -
Cyclic pyranopterin monophosphate synthase | GTP + H2O => Cyclic pyranopterin monophosphate + Diphosphate | cytosol | 4.1.99.18 | moaA [ECABU_c08230] and moaC [ECABU_c08250] | -
Chorismate pyruvate lyase | Chorismate => 4-Hydroxybenzoate + Pyruvate | cytosol | 4.1.3.40 | ubiC [ECABU_c45630] | -
2,3-dihydroxybenzoylserine hydrolase | 2,3-dihydroxybenzoylserine + H2O => 2,3-Dihydroxybenzoate + L-Serine | cytosol | - | - | -
2,3-dihydro-2,3-dihydroxybenzoate dehydrogenase | 2,3-Dihydro-2,3-dihydroxybenzoate + NAD+ <=> 2,3-Dihydroxybenzoate + H+ + NADH | cytosol | 1.3.1.28 | entA [ECABU_c06460] | -
2,3-dihydroxybenzoate adenylate synthase | 2,3-Dihydroxybenzoate + ATP + H+ => (2,3-Dihydroxybenzoyl)adenylate + Diphosphate | cytosol | 2.7.7.58 | entE [ECABU_c06440] | -
Enterochelin synthase | 3 (2,3-Dihydroxybenzoyl)adenylate + 3 L-seryl-AMP => 6 AMP + Enterochelin + 9 H+ | cytosol | - | entD [ECABU_c06320] | -
(L-seryl)adenylate synthase | ATP + H+ + L-Serine <=> Diphosphate + L-seryl-AMP | cytosol | - | entF [ECABU_c06360] | -
3,4-Dihydroxy-2-butanone-4-phosphate synthase | D-Ribulose 5-phosphate => 3,4-dihydroxy-2-butanone 4-phosphate + Formate + H+ | cytosol | 4.1.99.12 | ribB [ECABU_c34640] | -
Riboflavin synthase | 4-(1-D-Ribitylamino)-5-aminouracil + 3,4-dihydroxy-2-butanone 4-phosphate => 6,7-Dimethyl-8-(1-D-ribityl)lumazine + 2 H2O + Phosphate | cytosol | 2.5.1.9, 2.5.1.78 | ribC [ECABU_c19160] | -
Riboflavin synthase | 2 6,7-Dimethyl-8-(1-D-ribityl)lumazine => 4-(1-D-Ribitylamino)-5-aminouracil + Riboflavin | cytosol | 2.5.1.9 | ribE [ECABU_c04930] | -
Flavin reductase | H+ + NADPH + Riboflavin => NADP+ + Reduced riboflavin | cytosol | 1.5.1.41, 1.5.1.30 | fre [ECABU_c43460] or (cysI [ECABU_c30300] and cysJ [ECABU_c30310]) | -
Flavin reductase (NAD) | H+ + NADH + Riboflavin => NAD+ + Reduced riboflavin | cytosol | 1.5.1.41, 1.5.1.36 | fre [ECABU_c43460] | -
Riboflavin kinase | ATP + Riboflavin => ADP + FMN + H+ | cytosol | 2.7.1.26 | ribF [ECABU_c00250] | -
FMN adenylyltransferase | ATP + FMN + H+ => FAD + Diphosphate | cytosol | 2.7.7.2 | ribF [ECABU_c00250] | -
FMN reductase | FMN + H+ + NADH => Reduced FMN + NAD+ | cytosol | 1.5.1.41, 1.5.1.42, 1.5.1.36, 1.5.1.39, 1.5.1.- | ssuE [ECABU_c09760] or fre [ECABU_c43460] | -
FMN reductase | FMN + H+ + NADPH => Reduced FMN + NADP+ | cytosol | 1.5.1.38, 1.5.1.39, 1.5.1.- | fre [ECABU_c43460] or ssuE [ECABU_c09760] or (cysI [ECABU_c30300] and cysJ [ECABU_c30310]) | -
1-Deoxy-D-xylulose kinase | ATP + 1-deoxy-D-xylulose => ADP + 1-deoxy-D-xylulose 5-phosphate + H+ | cytosol | 2.7.1 | xylB [ECABU_c40070] | -
Erythrose 4-phosphate dehydrogenase | D-Erythrose 4-phosphate + H2O + NAD+ <=> 4-Phospho-D-erythronate + 2 H+ + NADH | cytosol | 1.2.1.72 | epd [ECABU_c32070] or gapA [ECABU_c20380] | -
Erythronate 4-phosphate (4per) dehydrogenase | 4-Phospho-D-erythronate + NAD+ <=> H+ + NADH + 2-Oxo-3-hydroxy-4-phosphobutanoate | cytosol | 1.1.1.290 | pdxB [ECABU_c26530] | -
FAD reductase | FAD + H+ + NADH => FADH2 + NAD+ | cytosol | 1.5.1.37, 1.5.1.36, 1.5.1.45 | fre [ECABU_c43460] | -
FAD reductase | FAD + H+ + NADPH => FADH2 + NADP+ | cytosol | 1.5.1.45, 1.5.1.30 | cysI [ECABU_c30300] and cysJ [ECABU_c30310] | -
GDP diphosphokinase | ATP + GDP => AMP + H+ + Guanosine 3',5'-bis(diphosphate) | cytosol | 2.7.6.5 | relA [ECABU_c30530] or spoT [ECABU_c41090] | -
Guanosine-3',5'-bis(diphosphate) 3'-diphosphatase | H2O + Guanosine 3',5'-bis(diphosphate) => GDP + Diphosphate | cytosol | 3.1.7.2 | spoT [ECABU_c41090] | -
Hydroxyethylthiazole kinase | 4-Methyl-5-(2-hydroxyethyl)-thiazole + ATP => 4-Methyl-5-(2-phosphoethyl)-thiazole + ADP + H+ | cytosol | 2.7.1.50 | thiM [ECABU_c24340] | -
Glutathione hydralase (periplasmic) | Reduced glutathione + H2O => Cys Gly + L-Glutamate | periplasm | 3.4.19.13 | ggt [ECABU_c38770] | -
Hydroxymethylpyrimidine kinase (ATP) | 4-Amino-5-hydroxymethyl-2-methylpyrimidine + ATP => 4-Amino-2-methyl-5-phosphomethylpyrimidine + ADP + H+ | cytosol | 2.7.1.49 | thiD [ECABU_c24330] or pdxK [ECABU_c27390] | -
GTP cyclohydrolase I | GTP + H2O => 2-Amino-4-hydroxy-6-(erythro-1,2,3-trihydroxypropyl)dihydropteridine triphosphate + Formate + H+ | cytosol | 3.5.4.16 | folE [ECABU_c24840] | -
6-carboxy-5,6,7,8-tetrahydropterin synthase | 2-Amino-4-hydroxy-6-(erythro-1,2,3-trihydroxypropyl)dihydropteridine triphosphate + H2O => Acetaldehyde + 6-carboxy-5,6,7,8-tetrahydropterin + H+ + Inorganic triphosphate | cytosol | 4.1.2.50 | queD [ECABU_c30320] | -
7-deaza-7-carboxyguanine synthase | 6-carboxy-5,6,7,8-tetrahydropterin + H+ => 7-deaza-7-carboxyguanine + Ammonium | cytosol | 4.3.99.3 | - | -
7-cyano-7-carbaguanine synthase | ATP + 7-deaza-7-carboxyguanine + Ammonium => ADP + H2O + H+ + Phosphate + 7-cyano-7-carbaguanine | cytosol | 6.3.4.20 | queC [ECABU_c05270] | -
7-cyano-7-deazaguanine reductase | 3 H+ + 2 NADPH + 7-cyano-7-carbaguanine => 2 NADP+ + 7-aminomethyl-7-deazaguanine | cytosol | 1.7.1.13 | queF [ECABU_c30630] | -
Dihydroneopterin triphosphate 2'-epimerase | 2-Amino-4-hydroxy-6-(erythro-1,2,3-trihydroxypropyl)dihydropteridine triphosphate <=> Dihydromonapterin-triphosphate | cytosol | 5.1.99. | folX [ECABU_c26360] | -
Dihydroneopterin triphosphate pyrophosphatase | 2-Amino-4-hydroxy-6-(erythro-1,2,3-trihydroxypropyl)dihydropteridine triphosphate + H2O => Dihydroneopterin monophosphate + H+ + Diphosphate | cytosol | 3.6.1.67 | mutT [ECABU_c01040] or ntpA [ECABU_c21270] | -
Dihydroneopterin monophosphate dephosphorylase | Dihydroneopterin monophosphate + H2O => Dihydroneopterin + Phosphate | cytosol | 3.6.1.- | - | -
Dihydroneopterin aldolase reversible | Dihydroneopterin <=> 6-hydroxymethyl dihydropterin + Glycolaldehyde | cytosol | 4.1.2.25 | folB [ECABU_c34770] | -
6-hydroxymethyl-dihydropterin pyrophosphokinase | 6-hydroxymethyl dihydropterin + ATP => 6-hydroxymethyl-dihydropterin pyrophosphate + AMP + H+ | cytosol | 2.7.6.3 | folK [ECABU_c01570] | -
Dihydroneopterin epimerase | Dihydroneopterin <=> Dihydromonapterin | cytosol | - | folB [ECABU_c34770] | -
Dihydromonapterin reductase | Dihydromonapterin + H+ + NADPH => NADP+ + Tetrahydromonapterin | cytosol | - | ydgB [ECABU_c18020] | -
GTP cyclohydrolase II (25drapp) | GTP + 3 H2O => 2,5-Diamino-6-(ribosylamino)-4-(3H)-pyrimidinone 5'-phosphate + Formate + 2 H+ + Diphosphate | cytosol | 3.5.4.25 | ribA [ECABU_c15600] | -
Diaminohydroxyphosphoribosylaminopryrimidine deaminase (25drapp) | 2,5-Diamino-6-(ribosylamino)-4-(3H)-pyrimidinone 5'-phosphate + H2O + H+ => 5-Amino-6-(5'-phosphoribosylamino)uracil + Ammonium | cytosol | 3.5.4.26 | ribD [ECABU_c04920] | -
5-amino-6-(5-phosphoribosylamino)uracil reductase | 5-Amino-6-(5'-phosphoribosylamino)uracil + H+ + NADPH => 5-Amino-6-(5'-phosphoribitylamino)uracil + NADP+ | cytosol | 1.1.1.193 | ribD [ECABU_c04920] | -
Pyrimidine phosphatase | 5-Amino-6-(5'-phosphoribitylamino)uracil + H2O => 4-(1-D-Ribitylamino)-5-aminouracil + Phosphate | cytosol | 3.1.3.104, 3.1.3.- | - | -
GTP diphosphokinase | ATP + GTP => AMP + Guanosine 3'-diphosphate 5'-triphosphate + H+ | cytosol | 2.7.6.5 | relA [ECABU_c30530] | -
Guanosine 3'-diphosphate 5'-triphosphate 3'-diphosphatase | Guanosine 3'-diphosphate 5'-triphosphate + H2O => GTP + Diphosphate | cytosol | 3.1.7.2 | spoT [ECABU_c41090] | -
Guanosine-5'-triphosphate,3'-diphosphate diphosphatase | Guanosine 3'-diphosphate 5'-triphosphate + H2O => H+ + Phosphate + Guanosine 3',5'-bis(diphosphate) | cytosol | 3.6.1.40, 3.6.1.11 | gppA [ECABU_c42590] | -
Isochorismate synthase | Chorismate <=> Isochorismate | cytosol | 5.4.4.2 | menF [ECABU_c26010] | -
Isochorismatase | H2O + Isochorismate => 2,3-Dihydro-2,3-dihydroxybenzoate + Pyruvate | cytosol | 3.3.2.1 | entB [ECABU_c06450] | -
Isochorismate synthase | Chorismate => Isochorismate | cytosol | 5.4.4.2 | entC [ECABU_c06430] | -
Lipoate-ATP adenylate transferase | ATP + Lipoate => Lipoyl-AMP + Diphosphate | cytosol | 6.3.1.20, 2.7.7.63 | lplA [ECABU_c50210] | -
Lipoyl-adenylate protein ligase | Lipoyl-AMP => AMP + Lipoate (protein bound) | cytosol | - | lplA [ECABU_c50210] | -
Lipoyl(octanoyl) transferase | H+ + Octanoyl-ACP (n-C8:0ACP) => Acyl carrier protein + Octanoate (protein bound) | cytosol | - | lipB [ECABU_c06840] | -
Malonyl-CoA methyltransferase | S-Adenosyl-L-methionine + Malonyl CoA => S-Adenosyl-L-homocysteine + Malonyl-CoA methyl ester | cytosol | - | bioC [ECABU_c08190] | -
3-Oxo-glutaryl-[ACP] methyl ester synthase | H+ + Malonyl-[acyl-carrier protein] + Malonyl-CoA methyl ester => CO2 + CoA + 3-Oxo-glutaryl-[acyl-carrier protein] methyl ester | cytosol | - | fabH [ECABU_c13040] | -
3-Oxo-glutaryl-[ACP] methyl ester reductase | H+ + NADPH + 3-Oxo-glutaryl-[acyl-carrier protein] methyl ester => 3-Hydroxyglutaryl-[acyl-carrier protein] methyl ester + NADP+ | cytosol | - | fabG [ECABU_c13060] | -
3-Oxo-glutaryl-[ACP] methyl ester dehydratase | 3-Hydroxyglutaryl-[acyl-carrier protein] methyl ester => Enoylglutaryl-[acyl-carrier protein] methyl ester + H2O | cytosol | 4.2.1.59 | fabZ [ECABU_c01930] | -
Enoylglutaryl-[ACP] methyl ester reductase | Enoylglutaryl-[acyl-carrier protein] methyl ester + H+ + NADPH => Glutaryl-[acyl-carrier protein] methyl ester + NADP+ | cytosol | 1.3.1.10 | fabI [ECABU_c15740] | -
3-Oxo-pimeloyl-[ACP] methyl ester synthase | Glutaryl-[acyl-carrier protein] methyl ester + H+ + Malonyl-[acyl-carrier protein] => Acyl carrier protein + CO2 + 3-Oxo-pimeloyl-[acyl-carrier protein] methyl ester | cytosol | - | fabB [ECABU_c26560] | -
3-Oxo-pimeloyl-[ACP] methyl ester reductase | H+ + NADPH + 3-Oxo-pimeloyl-[acyl-carrier protein] methyl ester => 3-Hydroxypimeloyl-[acyl-carrier protein] methyl ester + NADP+ | cytosol | - | fabG [ECABU_c13060] | -
3-Oxo-pimeloyl-[ACP] methyl ester dehydratase | 3-Hydroxypimeloyl-[acyl-carrier protein] methyl ester => Enoylpimeloyl-[acyl-carrier protein] methyl ester + H2O | cytosol | 4.2.1.59 | fabZ [ECABU_c01930] | -
Enoylpimeloyl-[ACP] methyl ester reductase | Enoylpimeloyl-[acyl-carrier protein] methyl ester + H+ + NADPH => NADP+ + Pimeloyl-[acyl-carrier protein] methyl ester | cytosol | 1.3.1.10 | fabI [ECABU_c15740] | -
Pimeloyl-[ACP] methyl ester esterase | H2O + Pimeloyl-[acyl-carrier protein] methyl ester => Methanol + Pimeloyl-[acyl-carrier protein] | cytosol | 3.1.1.85 | bioH [ECABU_c38330] | -
3-methyl-2-oxobutanoate hydroxymethyltransferase | 3-Methyl-2-oxobutanoate + H2O + 5,10-Methylenetetrahydrofolate => 2-Dehydropantoate + 5,6,7,8-Tetrahydrofolate | cytosol | 2.1.2.11 | panB [ECABU_c01490] | -
2-dehydropantoate 2-reductase | 2-Dehydropantoate + H+ + NADPH => NADP+ + (R)-Pantoate | cytosol | 1.1.1.169 | ECABU_c05040 or ilvC [ECABU_c42560] | -
NAD diphosphatase | H2O + NAD+ => AMP + 2 H+ + NMN | cytosol | 3.6.1.22, 3.6.1.9 | nudC [ECABU_c45120] or ligA [ECABU_c27320] | -
Nicotinamide-nucleotide adenylyltransferase | ATP + H+ + NMN => NAD+ + Diphosphate | cytosol | 2.7.7.18, 2.7.7.1 | nadR [ECABU_c50250] or nadD [ECABU_c06930] | -
Nicotinamide-nucleotide amidase | H2O + NMN => Ammonium + Nicotinate D-ribonucleotide | cytosol | 3.5.1.42 | - | -
NMN nucleosidase | H2O + NMN => H+ + Nicotinamide + Alpha-D-Ribose 5-phosphate | cytosol | 3.2.2.14 | - | -
Nicotinamidase | H2O + Nicotinamide => Nicotinate + Ammonium | cytosol | 3.5.1.19 | pncA [ECABU_c20270] | -
NAD kinase | ATP + NAD+ => ADP + H+ + NADP+ | cytosol | 2.7.1.23 | yfjB [ECABU_c29160] | -
NAD nucleosidase | H2O + NAD+ => ADPribose + H+ + Nicotinamide | cytosol | 3.5.1.-, 3.2.2.5, 3.2.2.6 | - | -
NADP phosphatase | H2O + NADP+ => NAD+ + Phosphate | cytosol | 3.1.3.2, 3.1.3.-, 3.1.3.1 | - | -
NAD synthase (nh3) | ATP + Deamino-NAD+ + Ammonium => AMP + H+ + NAD+ + Diphosphate | cytosol | 6.3.5.1, 6.3.1.5 | nadE [ECABU_c19960] | -
Octanoate non-lipoylated apo domain ligase | ATP + H+ + Octanoate (n-C8:0) => AMP + Octanoate (protein bound) + Diphosphate | cytosol | - | lplA [ECABU_c50210] | -
Thiamine kinase | ATP + Thiamin => ADP + H+ + Thiamin monophosphate | cytosol | 2.7.1.89 | ycfN [ECABU_c13200] | -
Tyrosine lyase | S-Adenosyl-L-methionine + NADPH + L-Tyrosine => P-Cresol + 5'-Deoxyadenosine + Dehydroglycine + H+ + L-Methionine + NADP+ | cytosol | 4.1.99.19 | thiG [ECABU_c45060] | -
Nmn hydrolysis | H2O + NMN => Phosphate + N Ribosylnicotinamide | extracellular space | 3.1.3.5, 3.1.3.- | queD [ECABU_c30320] | -
Biotin sulfoxide reductase | D-biotin d-sulfoxide + H+ + NADH => Biotin + H2O + NAD+ | cytosol | - | bisC [ECABU_c39940] | -
Ribosylnicotinamide kinase | ATP + N Ribosylnicotinamide => ADP + H+ + NMN | cytosol | 2.7.1.22 | nadR [ECABU_c50250] | -
Biotin sulfoxide reductase | D-biotin d-sulfoxide + H+ + NADPH => Biotin + H2O + NADP+ | cytosol | 1.-.-.- | bisC [ECABU_c39940] | -

Subsystem: Cofactor and Prosthetic Group Biosynthesis